4,4'-bisphenol F
Rattus norvegicus, Comparative Toxicogenomics Database, MeSH C008745

4,4'-bisphenol F results in decreased expression of mRNA:
- Adcy1, Adcy2, Adcy3, Adcy5, Adrb2, Akt1, Akt3, Alox12, App, Arrb1, Arrb2, Bdnf, Cacna1a, Casp3, Cdk5, Comt, Dbh, Ddc, Drd1, Drd3, Dusp1, Fos, Grk2, Grk4, Grk5, Gsk3b, Htr1a, Htr1d, Htr2a, Htr2c, Htr3a, Htr5a, Htr6, Maoa, Maob, Mapk1, Pde4c, Pik3ca, Pik3cg, Pla2g5, Plcb2, Plcb3, Ppp1r1b, Ptgs2, Slc6a4, Snca, Sncaip, Srd5a3, Syn2, Th, Tph1 (PMID 26186136)
- Dio1, Thra, Thrb, Tshb (PMID 28167136)

4,4'-bisphenol F results in increased expression of mRNA:
- Cyp2d4, Htr4, Nr4a1, Pde10a, Slc18a2 (PMID 26186136)

4,4'-bisphenol F results in decreased activity of protein:
- Cat (PMID 29940534)

4,4'-bisphenol F binds to protein:
- Esr1 (PMID 27420082)

Effects on cell and tissue processes:
- 4,4'-bisphenol F results in increased lipid oxidation, in Testis (PMID 29940534)
- [4,4'-bisphenol F results in increased lipid oxidation] which results in increased abundance of Thiobarbituric Acid Reactive Substances, in Testis (PMID 29940534)
- 4,4'-bisphenol F results in increased negative regulation of peroxidase activity, in Testis (PMID 29940534)
- 4,4'-bisphenol F results in increased negative regulation of testosterone biosynthetic process, in Testis (PMID 29940534)
- 4,4'-bisphenol F results in increased negative regulation of testosterone secretion, in Plasma (PMID 29940534)
- 4,4'-bisphenol F inhibits the reaction [Triiodothyronine results in increased positive regulation of cell population proliferation], in Pituitary Gland, Cell Line, Tumor (PMID 29146198)
- 4,4'-bisphenol F promotes the reaction [Triiodothyronine results in increased positive regulation of cell population proliferation], in Pituitary Gland, Cell Line (PMID 30099086)
- 4,4'-bisphenol F results in increased positive regulation of cell population proliferation, in Pituitary Gland, Cell Line (PMID 30099086)
- 4,4'-bisphenol F results in increased positive regulation of cell population proliferation, in Pituitary Gland, Cell Line, Tumor (PMID 29146198)
- Amiodarone inhibits the reaction [4,4'-bisphenol F results in increased positive regulation of cell population proliferation], in Pituitary Gland, Cell Line, Tumor (PMID 29146198)
- 4,4'-bisphenol F results in increased positive regulation of reactive oxygen species biosynthetic process, in Testis (PMID 29940534)
- 4,4'-bisphenol F results in increased positive regulation of thyroid hormone mediated signaling pathway, in Pituitary Gland, Cell Line, Tumor (PMID 29146198)
- 4,4'-bisphenol F results in decreased spermatogenesis, in Testis (PMID 29940534)
